MNXR172035: reaction in the MetaNetX namespace

Reaction: UDP + alpha-D-glucose 1-phosphate + alpha-D-galactose = UDP-alpha-D-glucose + alpha-D-galactose 1-phosphate
Not balanced or not checked.
EC numbers: 2.7.7

The same reaction in each source database:
- SABIO-RK 14130: UDPglucose + Galactose 1-phosphate = UDP + alpha-D-Glucose 1-phosphate + Galactose
